Pathway figure: Crystal structure of caspase-11 CARD provides insights into caspase-11 activation
Paper: Crystal structure of caspase-11 CARD provides insights into caspase-11 activation. Muziying Liu, et al. Cell Discov. 2020;6:70. PMC7552397, F7
Candidate Homo sapiens genes, from OCR of the figure and alias matching: IRF6, GSDMD

Caption: LPS, a component of gram-negative bacteria, can be delivered into the cytosol of host cells. The presence of intracellular LPS results in the activation of the non-canonical inflammasome signaling pathway. The activation of caspase-11 requires the aggregation of CARD from a monomer, via a homodimer, to a homotetramer, then the oligomerization of caspase-11 induces self-cleavage, which results in the release of the catalytic domain of caspase-11. The catalytic domain of caspase-11 then cleaves GSDMD, inducing pyroptosis.
